Curated chemical-gene interactions, Comparative Toxicogenomics Database
Organism: Macaca mulatta

Effects on cell and tissue processes:
- the compound results in decreased cellular metabolic process, in Hepatocytes, Cells, Cultured (PMID 34509578)

Compound: hydroquinone (MeSH C031927)
